Organism: Plasmodium falciparum 3D7
Source: Malaria Parasite Metabolic Pathways (MPMP)

Proteins in the map:
- PF3D7_1023100: dynein heavy chain, putative
- PF3D7_1122900: dynein heavy chain, putative
- PF3D7_0905300: dynein heavy chain, putative
- PF3D7_1465800: dynein beta chain, putative
- PF3D7_1426300: dynein intermediate chain, putative
- PF3D7_0922000: dynein intermediate chain, putative
- PF3D7_1213600: dynein light chain 1, putative
- PF3D7_0822500: leucine-rich repeat protein dynein light chain 1
- PF3D7_0927500: dynein light chain, putative
- PF3D7_1420800: dynein light chain, putative
- PF3D7_1114000: dynein light chain Tctex-type, putative
- PF3D7_1020100: flagellar outer arm dynein-associated protein, putative
- PF3D7_1462000: thioredoxin-like protein
- PF3D7_1444200: EF-hand calcium-binding domain-containing protein, putative
- PF3D7_1008700: tubulin beta chain
- PF3D7_0903700: alpha tubulin 1
- PF3D7_0422300
- PF3D7_0803700: tubulin gamma chain
- PF3D7_1215800
- PF3D7_0627000: conserved Plasmodium protein, unknown function
- PF3D7_1104600
- PF3D7_1403000: radial spoke protein 3, putative
- PF3D7_1130800: armadillo repeat protein PF16, putative
- PF3D7_0510800: WD repeat-containing protein, putative
- PF3D7_0107000: centrin-1
- PF3D7_1446600: centrin-2
- PF3D7_1027700: centrin-3
- PF3D7_1434200: calmodulin
- PF3D7_1464800: ef-hand calcium-binding domain-containing protein, putative
- PF3D7_0816400: EF-hand calcium-binding domain-containing protein
- PF3D7_0605400
- PF3D7_0626500: centrosomal protein cep135, putative
- PF3D7_0607600: spindle assembly abnormal protein 6, putative
- PF3D7_1316400: SAS6-like protein, putative
- PF3D7_1246200: actin I
- PF3D7_0503400: actin-depolymerizing factor 1
- PF3D7_0932200: profilin
- PF3D7_0923700: cfap298 domain-containing protein, putative

The pathway described above is: Putative flagellar proteins

Category: Morphology and Pathology > Morphology of sub-cellular organelles
